Organism: Clostridium hiranonis DSM 13275
Source: RegPrecise 3
Regulator type: RNA regulatory element
Size: 6 genes in 2 operons
Method: comparative genomics reconstruction; positions are relative to the first gene's start codon

Regulated operons:
Operon pyrF-carA-carB
  Element: AGTCTTTTAAGCTAG... at -106 (score 47.3)
  pyrF (CLOHIR_02208): Orotidine 5'-phosphate decarboxylase (EC 4.1.1.23)
  carA (CLOHIR_02209): Carbamoyl-phosphate synthase small chain (EC 6.3.5.5)
  carB (CLOHIR_02210): Carbamoyl-phosphate synthase large chain (EC 6.3.5.5)
Operon pyrB-pyrK-pyrD
  Element: ATAGCTTTAAATTCG... at -47 (score 25.2)
  pyrB (CLOHIR_00048): Aspartate carbamoyltransferase (EC 2.1.3.2)
  pyrK (CLOHIR_00049): Dihydroorotate dehydrogenase electron transfer subunit (EC 1.3.3.1)
  pyrD (CLOHIR_00050): Dihydroorotate dehydrogenase, catalytic subunit (EC 1.3.3.1)

Regulon: PyrR regulon
Biological process: Pyrimidine metabolism
Effector: PyrR
Regulator family: RF00515
Regulog: PyrR - Clostridiaceae
